# Cefuroxime sodium (JAN/USP)
KEGG drug D00915
Also called: Zinacef (TN)

Properties:
Formula: C16H15N4O8S. Na
Exact mass: 446.0508
Mol weight: 446.37

Efficacy:
Antibacterial, Cell wall biosynthesis inhibitor

Diseases:
Gonorrhea

Targets:
penicillin binding protein

Pathways of the targets:
Peptidoglycan biosynthesis (ko00550)

Class:
Antibacterial
DG01710  beta-Lactam antibiotic
DG01714  Cephalosporin skeleton group
DG01488  Cephem
DG01775  Second-generation cephalosporin
DG01804  Oxyimino beta-lactam

Classification:
Anatomical Therapeutic Chemical (ATC) classification > J ANTIINFECTIVES FOR SYSTEMIC USE > J01 ANTIBACTERIALS FOR SYSTEMIC USE > J01D OTHER BETA-LACTAM ANTIBACTERIALS > J01DC Second-generation cephalosporins > J01DC02 Cefuroxime
Anatomical Therapeutic Chemical (ATC) classification > S SENSORY ORGANS > S01 OPHTHALMOLOGICALS > S01A ANTIINFECTIVES > S01AA Antibiotics > S01AA27 Cefuroxime
USP drug classification > Antibacterials > Beta-lactam, Cephalosporins > Cefuroxime
Drug groups > Antibacterial > DG01710  beta-Lactam antibiotic > DG01714  Cephalosporin skeleton group > DG01488  Cephem > DG00558  Cefuroxime
Drug groups > Antibacterial > DG01775  Second-generation cephalosporin > DG00558  Cefuroxime
Drug groups > Antibacterial > DG01804  Oxyimino beta-lactam > DG00558  Cefuroxime
Drug classes > Antibacterial > DG01488  Cephem
Antimicrobials > Antibacterials > Cell wall biosynthesis inhibitor, beta-lactam > Second-generation cephalosporin

Comment:
Same as: C08108
ATC code: J01DC02 S01AA27
Chemical structure group: DG00558
Product (DG00558): D00914<JP/US> D00915<US>

Cross-references:
CAS: 56238-63-2
PubChem: 7847978
LigandBox: D00915
NIKKAJI: J296.618B
